MNXR162228: Phospholipase D (14:0/18:3(6Z,9Z,12Z)) (phosphatidylethanolamine)

Reaction: 1-tetradecanoyl-2-6,9,12-octadecatrienoyl-sn-glycerol-3-phosphate (MNXM1093520) + ethanolamine (MNXM218) = Phosphatidylethanolamine(14:0/18:3(6Z,9Z,12Z)) (MNXM1093841) + H2O (WATER)
Not balanced or not checked.
Compounds:
- 1-tetradecanoyl-2-6,9,12-octadecatrienoyl-sn-glycerol-3-phosphate (MNXM1093520; biggM:pa140183n6)
- ethanolamine (MNXM218; chebi:57603), C2H8NO, charge 1, SMILES [NH3+]CCO
- Phosphatidylethanolamine(14:0/18:3(6Z,9Z,12Z)) (MNXM1093841; biggM:pe140183n6)
- H2O (WATER; mnx:WATER), H2O, charge 0, SMILES [H]O[H]

The same reaction in each source database:
- BiGG PLDPE_MYRS_GLNA_c (Phospholipase D (14:0/18:3(6Z,9Z,12Z)) (phosphatidylethanolamine)): Ethanolamine + H+ + 1-tetradecanoyl-2-6,9,12-octadecatrienoyl-sn-glycerol-3-phosphate = H2O H2O + Phosphatidylethanolamine(14:0/18:3(6Z,9Z,12Z))
